C1z-C5a:O2x-*:C1b+C1y+O1a-C1b+C1c+O5a; O1a-O2b:*-P1b:C1b-C1b; O2x-O1a:C1z-*:C1y-C1c
KEGG reaction class RC00608 (atom-type changes at the reaction centre, the different atoms and the matched atoms)

Substrate-product pairs
  Sedoheptulose / Sedoheptulose 7-phosphate
  Sedoheptulose / Sedoheptulose 1-phosphate

Reactions
  ATP + Sedoheptulose <=> ADP + Sedoheptulose 7-phosphate (R01844)
  ATP + Sedoheptulose <=> ADP + Sedoheptulose 1-phosphate (R03819)

Pathways
  Pentose phosphate pathway (rn00030)
  Metabolic pathways (rn01100)

Orthologs
  ketohexokinase [EC:2.7.1.3] (K00846)
  sedoheptulokinase [EC:2.7.1.14] (K11214)
